# Argininosuccinate synthase (gene ARGG, UniProt Q2GGE6, HMDBP12532); also called Citrulline--aspartate ligase

Organism: Ehrlichia chaffeensis str. Arkansas
EC: 6.3.4.5
Domains: Arginosuc_synth (PF00764)

## Reactions
Adenosine triphosphate + Citrulline + L-Aspartic acid = Adenosine monophosphate + Pyrophosphate + Argininosuccinic acid (experimental data; R01954)

## Pathways
Alanine, aspartate and glutamate metabolism (map00250); Arginine biosynthesis (map00220); Biosynthesis of amino acids (map01230); Biosynthesis of secondary metabolites (map01110); L-arginine biosynthesis

## Associated metabolites
Carbamoyl

## Gene Ontology
Biological process: arginine biosynthetic process
Cellular component: cytoplasm
Molecular function: ATP binding; argininosuccinate synthase activity

## References
PMID 16482227